LPS lipid A biosynthesis in Bacteroides fragilis (strain YCH46)

Class: Bacterial outer membrane biogenesis

Member: UDP-3-O-acylglucosamine N-acyltransferase, gene lpxD (BF0907), UniProt Q64XW8, EC 2.3.1.191
  a UDP-3-O-[(3R)-3-hydroxyacyl]-alpha-D-glucosamine + a (3R)-hydroxyacyl-[ACP] = a UDP-2-N,3-O-bis[(3R)-3-hydroxyacyl]-alpha-D-glucosamine + holo-[ACP] + H(+) [RHEA:53836]
  Evidence for the pathway: by sequence model
